Ortholog: myocardial zonula adherens protein
KEGG ortholog K22031
Symbol: MYZAP

Diseases:
Dilated cardiomyopathy (H00294)

Functional classification:
KEGG Orthology (KO) > Brite Hierarchies > Protein families: signaling and cellular processes > Cytoskeleton proteins
Cytoskeleton proteins > Eukaryotic cytoskeleton proteins > Actin filaments / Microfilaments > Actin-binding proteins > Others

Genes in model organisms:
Homo sapiens (human): MYZAP, GCOM1
Mus musculus (house mouse): Myzap
Rattus norvegicus (rat): Myzap
Danio rerio (zebrafish): myzap

References:
Seeger TS et al. Myozap, a novel intercalated disc protein, activates serum response factor-dependent signaling and is required to maintain cardiac function in vivo. Circ Res 106:880-90 (2010) PMID:20093627
